Pathway figure: Focused Review of Synthetic Applications of Lawesson’s Reagent in Organic Synthesis
Paper: PMC8618327
Text mining of the figure suggests these Mus musculus genes: fc, thf, hs
